ZBTB8A (zinc finger and BTB domain containing 8A)
Homo sapiens, CollecTRI2

Regulator class: DNA-binding transcription factor
Content: signed links from curated resources and from text mining of abstracts (ExTRI2); counts in brackets are statements of an increase or a decrease

Repressed targets (1):
- CDKN1A (cyclin dependent kinase inhibitor 1A): ExTRI2, NTNU Curated (0 up, 2 down); PMID 23329847
